Methacholine Compounds
Homo sapiens, Comparative Toxicogenomics Database, MeSH D008688

Interactions in context:
- CHRM1 protein promotes the reaction [Methacholine Compounds results in increased abundance of Calcium] (PMID 12456425)

Effects on cell and tissue processes:
- [Zoledronic Acid affects regulation of cellular metabolic process] which results in decreased abundance of Methacholine Compounds, in Kidney Tubules, Proximal, Epithelial Cells, Cell Line (PMID 28871336)
